copper resistance protein A precursor (pcoA, PA2065); also called copA

Organism: Pseudomonas aeruginosa PAO1
Location: Periplasmic
General function: response to stimulus, oxidation-reduction process
Specific function: copper ion binding, oxidoreductase activity